syg-2
Organism: Caenorhabditis elegans
Protein name: Synaptogenesis protein syg-2

Receptors in cell-cell communication lists:
- syg-1 (Synaptogenesis protein syg-1): listed by Armingol 2022; Neuronal communication; membrane-bound; IgCAM to syg-2 receptor; literature supported